Organism: Homo sapiens

Complexes listed under this subunit:
1. [this subunit] x8 [PDB; PDB:3d8f, PDB:5nqh, PDB:3d8e, PDB:2idh, PDB:3d8d]

Subunit: APBB1